Pathway figure: MBP-FGF2 action on 3D formation and priming of hASCs
Paper: FGF2-primed 3D spheroids producing IL-8 promote therapeutic angiogenesis in murine hindlimb ischemia. Jungkyun Choi, et al. NPJ Regen Med. 2021;6:48. PMC8373896, F1
Possible Homo sapiens genes, matched automatically to the figure's text: HSPG2, SDC2, MBP, MBL2, PRG2, FGFR1

Caption: The MBP-FGF2 protein was immobilized on polystyrene plates. This biologically modified substrate could trigger an intracellular signaling pathway through binding with the membrane receptor, FGFR1. It also contributed to forming cellular spheroids by adhering to HSPG to control cell-matrix adhesion strength.
